Causal activity model. Organism: Danio rerio.

1. activity of eif2b3 [mutant phenotype: PMID 33517449]
   is causally upstream of or within myelination [mutant phenotype: PMID 33517449]

2. activity of eif2b3 [mutant phenotype: PMID 33517449]
   is causally upstream of or within glial cell differentiation [mutant phenotype: PMID 33517449]

Gene products: eif2b3

Model: myelination and glial cell differentiation enabled by eif2b3 (D. rerio)